Pathway: tRNA-queuosine biosynthesis
Organism: Histophilus somni (strain 2336) (Haemophilus somnus)

Class: tRNA modification

Member: S-adenosylmethionine:tRNA ribosyltransferase-isomerase, gene queA (HSM_0301), UniProt B0UWJ9, EC 2.4.99.17
  7-aminomethyl-7-carbaguanosine(34) in tRNA + S-adenosyl-L-methionine = epoxyqueuosine(34) in tRNA + adenine + L-methionine + 2 H(+) [RHEA:32155]
  Location: Cytoplasm
  Evidence for the pathway: by sequence model
Member: NADPH-dependent 7-cyano-7-deazaguanine reductase, gene queF (HSM_1326), UniProt B0UU49, EC 1.7.1.13
  7-aminomethyl-7-carbaguanine + 2 NADP(+) = 7-cyano-7-carbaguanine + 2 NADPH + 3 H(+) [RHEA:13409]
  Location: Cytoplasm
  Evidence for the pathway: by sequence model
